MNXR114475: reaction in the MetaNetX namespace

Reaction: 2 H(+) + 2 Ferrocytochrome c + pseudooxynicotine = (S)-nicotine + 2 Ferricytochrome c + H2O
Mass and charge balanced.

The same reaction in each source database:
- KEGG R11177: Nicotine + 2 Ferricytochrome c + H2O <=> Pseudooxynicotine + 2 Ferrocytochrome c + 2 H+
